CACNB1: pathway-derived functional interactions
Reactome functional interaction network. Organism: Homo sapiens.

CACNB1 is acted on by [catalysis] APP.
CACNB1 is functionally linked, without direction, to [same complex, shared input] NCAM1.
CACNB1 is functionally linked, without direction, to [same complex] CACNA1C, CACNA1H, CACNA2D1, CACNA2D2, CACNG4, CACNG6, CACNG7, CACNG8, HSPG2.